4-(3-pyridyl)-4-oxobutyramide (cpd24401) in ModelSEED biochemistry

formula C9H10N2O2, charge 0, mass 178.0; SMILES NC(=O)CCC(=O)c1cccnc1; InChIKey DJEKVKGYYASXCW-UHFFFAOYSA-N

Synonyms: 4-oxo-4-(3-pyridyl)-butanamide

MetaCyc CPD-3190

Formed in:
- demethylcotinine => 4-(3-pyridyl)-4-oxobutyramide (rxn26780)
Consumed in:
- 4-(3-pyridyl)-4-oxobutyramide => 3-Succinoylpyridine (rxn26781)